Pathway: siroheme biosynthesis
Organism: Escherichia coli O139:H28 (strain E24377A / ETEC)

Class: Porphyrin-containing compound metabolism

Sub-pathway: precorrin-2 from uroporphyrinogen III
Step 1 of 1: Siroheme synthase, gene cysG (EcE24377A_3838), UniProt A7ZSP4, EC 2.1.1.107, 1.3.1.76, 4.99.1.4
  uroporphyrinogen III + 2 S-adenosyl-L-methionine = precorrin-2 + 2 S-adenosyl-L-homocysteine + H(+) [RHEA:32459]
  precorrin-2 + NAD(+) = sirohydrochlorin + NADH + 2 H(+) [RHEA:15613]
  siroheme + 2 H(+) = sirohydrochlorin + Fe(2+) [RHEA:24360]
  Evidence for the pathway: by sequence model

Sub-pathway: sirohydrochlorin from precorrin-2
Step 1 of 1: Siroheme synthase, gene cysG (EcE24377A_3838), UniProt A7ZSP4, EC 2.1.1.107, 1.3.1.76, 4.99.1.4
  uroporphyrinogen III + 2 S-adenosyl-L-methionine = precorrin-2 + 2 S-adenosyl-L-homocysteine + H(+) [RHEA:32459]
  precorrin-2 + NAD(+) = sirohydrochlorin + NADH + 2 H(+) [RHEA:15613]
  siroheme + 2 H(+) = sirohydrochlorin + Fe(2+) [RHEA:24360]
  Evidence for the pathway: by sequence model

Sub-pathway: siroheme from sirohydrochlorin
Step 1 of 1: Siroheme synthase, gene cysG (EcE24377A_3838), UniProt A7ZSP4, EC 2.1.1.107, 1.3.1.76, 4.99.1.4
  uroporphyrinogen III + 2 S-adenosyl-L-methionine = precorrin-2 + 2 S-adenosyl-L-homocysteine + H(+) [RHEA:32459]
  precorrin-2 + NAD(+) = sirohydrochlorin + NADH + 2 H(+) [RHEA:15613]
  siroheme + 2 H(+) = sirohydrochlorin + Fe(2+) [RHEA:24360]
  Evidence for the pathway: by sequence model
